# MARCKS (myristoylated alanine rich protein kinase C substrate)

Organism: Gallus gallus
Source: PhosphoSitePlus regulatory sites

Modified sites with a known effect (1):
- S26 phosphorylation: PGEAVAAsPSKANGQ | domain MARCKS | function: molecular association, regulation; intracellular localization | process: cell cycle regulation; cell motility, induced; cell differentiation, induced | protein binding: ACTA1 (induced) | PMID 19366616; 23470634; 23634231

Protein type: Actin-binding; Motility/polarity/chemotaxis
UniProt: P16527
